MNXR193608: 17beta-estradiol 17-dehydrogenase

Reaction: NADH + H(+) + 5alpha-androstan-3,11,17-trione = 17beta-hydroxy-5alpha-androstan-3,11-dione + NAD(+)
Mass and charge balanced.
EC numbers: 1.1.1.62 (17beta-estradiol 17-dehydrogenase)

The same reaction in each source database:
- MetaCyc RXN-22023: 11-oxodihydrotestosterone + NAD+ => 11-oxo-5alpha-androstanedione + NADH + H+
